Curated chemical-gene interactions, Comparative Toxicogenomics Database
Organism: Homo sapiens

The compound results in decreased activity of protein:
- EDN1 (PMID 12906840)
- EDNRA (PMID 18813882)

The compound results in increased secretion of protein:
- EDN1 (PMID 24557580)

Interactions in context:
- [the compound co-treated with BQ 788] inhibits the reaction [EDN1 protein results in increased expression of BCL2 protein] (PMID 20369390)
- the compound inhibits the reaction [VEGFC protein results in increased expression of CCNE2 protein] (PMID 24184161)
- the compound inhibits the reaction [VEGFC protein results in increased expression of CDK2 protein] (PMID 24184161)
- the compound inhibits the reaction [VEGFC protein results in decreased expression of CDKN1B protein] (PMID 24184161)
- [BQ 788 co-treated with the compound] inhibits the reaction [EDN1 protein results in increased phosphorylation of PTK2 protein] (PMID 12875994)
- [BQ 788 co-treated with the compound] inhibits the reaction [EDN1 protein results in increased phosphorylation of PXN protein] (PMID 12875994)
- [BQ 788 co-treated with the compound] inhibits the reaction [EDN1 protein results in increased secretion of and results in increased activity of MMP13 protein] (PMID 12875994)
- [BQ 788 co-treated with the compound] inhibits the reaction [EDN1 protein results in increased secretion of and results in increased activity of MMP3 protein] (PMID 12875994)
- [BQ 788 co-treated with the compound] inhibits the reaction [EDN1 protein results in increased secretion of and results in increased activity of MMP7 protein] (PMID 12875994)
- [BQ 788 co-treated with the compound] inhibits the reaction [EDN1 protein results in increased secretion of and results in increased activity of MMP9 protein] (PMID 12875994)
- [the compound co-treated with BQ 788] inhibits the reaction [EDN1 protein results in increased localization of NFATC3 protein] (PMID 20369390)
- the compound inhibits the reaction [EDN1 protein results in decreased activity of Indomethacin] (PMID 12906840)
- the compound inhibits the reaction [EDN1 protein results in increased secretion of and results in increased activity of MMP13 protein] (PMID 12875994)
- the compound inhibits the reaction [EDN1 protein results in increased secretion of and results in increased activity of MMP3 protein] (PMID 12875994)
- the compound inhibits the reaction [EDN1 protein results in increased secretion of and results in increased activity of MMP7 protein] (PMID 12875994)
- the compound inhibits the reaction [EDN1 protein results in increased secretion of and results in increased activity of MMP9 protein] (PMID 12875994)
- the compound inhibits the reaction [EDN1 results in decreased susceptibility to Cisplatin] (PMID 21656314)
- the compound promotes the reaction [Oxygen deficiency results in increased secretion of EDN1 protein] (PMID 24557580)
- the compound binds to and results in decreased activity of EDNRA protein (PMID 11535565)
- the compound inhibits the reaction [VEGFC protein results in increased expression of PTGS2 protein] (PMID 24184161)

Effects on cell and tissue processes:
- the compound inhibits the reaction [VEGFC protein results in increased cell population proliferation], in Blood, Cell Line, Tumor (PMID 24184161)
- BQ 788 promotes the reaction [the compound results in increased vasodilation], in Forearm (PMID 19687345)
- the compound results in increased vasodilation, in Forearm (PMID 19687345)
- Particulate Matter inhibits the reaction [the compound results in increased vasodilation], in Forearm (PMID 19687345)
- Vehicle Emissions inhibits the reaction [the compound results in increased vasodilation], in Forearm (PMID 19687345)

Compound: cyclo(Trp-Asp-Pro-Val-Leu) (MeSH C072247)
